Calcium (part 1 of 4)
Rattus norvegicus, Comparative Toxicogenomics Database, MeSH D002118

Calcium affects the expression of mRNA:
- Agtr1a, Akap1, Akap11, Akt1, Apoe, Apom, Avpr2, Axin1, Bad, Bmp4, Ca4, Calb1, Camk2d, Cbfb, Ccnd1, Cdc42bpb, Cebpb, Cited2, Cnnm4, Creb1, Csnk1a1, Csnk1g3, Cyp24a1, Cyp27b1, Cyp2e1, Ddr1, Egf, Ephx2, Fgf9, Fis1, Furin, G6pc1, Gabbr1, Gata1, Gc, Ghr, Gnai2, Hes1, Hmgcs2, Hnf4a, Igf1, Igfbp2, Igfbp5, Lep, Lepr, Map2k2, Mapk14, Mapk4, Mgp, Myl3, Nedd4, Nek9, Nfkbia, Npr1, Nr0b2, Nr1d2, Pax6, Pax8, Pip5k1b, Pou6f1, Ppp1ca, Ppp1cb, Prkcd, Prlr, Ptgs1, Pth1r, Ptpn12, Rab7a, Ralgds, Rbp1, Rps3a, Rraga, S100g, Hnrnpu, Spp1, Spp2, Sqstm1, Stmn1, Taok1, Timm17a, Ubb, Ube2d2, Ube2g1, Ube2i, Vdr, Vegfa, Ywhaz (PMID 15913539)
- Casr (PMID 15788476)

Calcium affects the activity of protein:
- Anxa1 (PMID 20655937)
- Ednra (PMID 12628492)

Calcium results in increased expression of protein:
- Calca (PMID 2470235)
- Fgf1 (PMID 15264218)

Calcium binds to protein:
- Calm1 (PMID 15628869)
- Syt1 (PMID 16262243)

Calcium results in increased activity of protein:
- Capn1 (PMID 21985864)
- Pon1 (PMID 27132127)

Calcium affects the expression of protein:
- Casr (PMID 15788476)
- Itpr3 (PMID 10963052)

Calcium results in decreased secretion of protein:
- Cycs (PMID 15345483)
- Ren (PMID 9618396)

Calcium deficiency results in increased activity of protein:
- Myo1b (PMID 10419463)
- Pla2g6 (PMID 17885217)

Calcium results in increased secretion of protein:
- Cycs (PMID 15469948)

Calcium results in increased phosphorylation of protein:
- Drd3 (PMID 19217379)

Calcium results in decreased degradation of protein:
- Igfbp5 (PMID 8894652)

Calcium deficiency affects the secretion of protein:
- Lep (PMID 10780946)

Calcium affects the phosphorylation of protein:
- Myl9 (PMID 7503253)

Calcium deficiency results in decreased phosphorylation of protein:
- Myl9 (PMID 17272349)

Calcium deficiency results in increased stability of mRNA:
- Pth (PMID 18583400)

Calcium results in increased cleavage of protein:
- Sptan1 (PMID 17069801)

Calcium affects the expression of mRNA alternative form:
- Ubtf (PMID 15913539)

Interactions in context:
- [Calcium co-treated with Calcitriol] affects the expression of ACTB mRNA (PMID 15913539)
- ADCYAP1 protein affects the abundance of Calcium (PMID 21039959)
- ADCYAP1 protein results in increased abundance of Calcium (PMID 18198219)
- Calcium affects the reaction [ADCYAP1 protein results in increased expression of SELENOT mRNA] (PMID 18198219)
- SELENOT protein affects the reaction [ADCYAP1 protein results in increased abundance of Calcium] (PMID 18198219)
- [alpha-latrotoxin binds to ADGRL1 protein] which results in increased uptake of Calcium (PMID 10026162)
- [black widow spider venom binds to ADGRL1 protein] which results in increased uptake of Calcium (PMID 10026162)
- [alpha-latrotoxin binds to ADGRL2 protein] which results in increased uptake of Calcium (PMID 10026162)
- [black widow spider venom binds to ADGRL2 protein] which results in increased uptake of Calcium (PMID 10026162)
- ADRA1A protein affects the transport of Calcium (PMID 15639650)
- Calcium affects the reaction [[Phenylephrine results in increased activity of ADRA1A protein] which results in increased phosphorylation of EIF4EBP1 protein] (PMID 12935885)
- Calcium affects the reaction [[Phenylephrine results in increased activity of ADRA1A protein] which results in increased phosphorylation of MTOR protein] (PMID 12935885)
- Calcium affects the reaction [[Phenylephrine results in increased activity of ADRA1A protein] which results in increased phosphorylation of RPS6KB1 protein] (PMID 12935885)
- [Epinephrine binds to and results in increased activity of ADRA1A protein] which results in increased transport of Calcium (PMID 15672411)
- [Phenylephrine binds to and results in increased activity of ADRA1A protein] which results in increased transport of Calcium (PMID 15672411)
- [Terbutaline binds to and results in increased activity of ADRB2 protein] which affects the abundance of Calcium (PMID 10372813)
- Calcium affects the reaction [PICK1 protein binds to AGO2 protein] (PMID 28404816)
- Calcium deficiency inhibits the reaction [Excitatory Amino Acid Agonists inhibits the reaction [PICK1 protein binds to AGO2 protein]] (PMID 28404816)
- 1-(6-((3-methoxyestra-1,3,5(10)-trien-17-yl)amino)hexyl)-1H-pyrrole-2,5-dione inhibits the reaction [AGT protein affects the localization of Calcium] (PMID 21613610)
- AGT protein affects the localization of Calcium (PMID 21613610)
- [AGT protein results in increased abundance of Calcium] which results in increased abundance of Reactive Oxygen Species (PMID 18854758)
- bafilomycin A1 inhibits the reaction [AGT protein affects the localization of Calcium] (PMID 21613610)
- Heparin inhibits the reaction [AGT protein affects the localization of Calcium] (PMID 21613610)
- Losartan inhibits the reaction [AGT protein affects the localization of Calcium] (PMID 21613610)
- Saralasin inhibits the reaction [AGT protein affects the localization of Calcium] (PMID 21613610)
- Sirolimus inhibits the reaction [AGT protein affects the localization of Calcium] (PMID 21613610)
- xestospongin C inhibits the reaction [AGT protein affects the localization of Calcium] (PMID 21613610)
- [Calcium co-treated with Calcitriol] affects the expression of AGTR1B mRNA (PMID 15913539)
- APP protein modified form results in increased uptake of Calcium (PMID 24457011)
- APP protein results in increased uptake of Calcium (PMID 12383957, 18648507)
- Calcium deficiency inhibits the reaction [APP protein modified form results in increased uptake of Calcium] (PMID 24457011)
- EDN3 protein inhibits the reaction [APP protein results in increased uptake of Calcium] (PMID 12383957)
- Flurbiprofen inhibits the reaction [APP protein results in increased uptake of Calcium] (PMID 18648507)
- Ibuprofen inhibits the reaction [APP protein results in increased uptake of Calcium] (PMID 18648507)
- Indomethacin inhibits the reaction [APP protein results in increased uptake of Calcium] (PMID 18648507)
- Nimodipine inhibits the reaction [APP protein results in increased uptake of Calcium] (PMID 12383957)
- Ruthenium Red inhibits the reaction [APP protein modified form results in increased uptake of Calcium] (PMID 24457011)
- Salicylates inhibits the reaction [APP protein results in increased uptake of Calcium] (PMID 18648507)
- sulindac sulfide inhibits the reaction [APP protein results in increased uptake of Calcium] (PMID 18648507)
- ARRB2 promotes the reaction [Carvedilol results in increased uptake of Calcium] (PMID 21078978)
- [Calcium co-treated with Calcitriol] affects the expression of ATP1A1 mRNA (PMID 15913539)
- Calcium affects the reaction [Ouabain results in increased expression of ATP1B1 mRNA] (PMID 11204457)
- ATP2A1 protein affects the transport of Calcium (PMID 11230109)
- ATP2A2 protein affects the transport of Calcium (PMID 17287366)
- [Phenylephrine results in decreased expression of ATP2A2 protein] which results in decreased transport of Calcium (PMID 19244478)
- [[Phenylephrine results in increased activity of SLC9A1 protein] which results in increased transport of Calcium] which results in increased expression of ATP2A2 protein (PMID 16236312)
- [Thapsigargin results in decreased activity of ATP2A2 protein] which results in decreased transport of Calcium (PMID 19244478)
- Calcium inhibits the reaction [ATP8B1 protein results in increased transport of Phosphatidylserines] (PMID 11584374)
- 1-Butanol inhibits the reaction [AVP protein results in increased abundance of Calcium] (PMID 11356622)
- 2-(4-amylcinnamoyl)amino-4-chlorobenzoic acid inhibits the reaction [AVP protein results in increased abundance of Calcium] (PMID 11356622)
- [AVP binds to and results in increased activity of AVPR1A protein] which results in increased abundance of Calcium (PMID 11553362)
- [[AVP binds to and results in increased activity of AVPR1A protein] which results in increased abundance of Calcium] which results in increased activity of CHRM1 protein (PMID 11553362)
- [[[AVP binds to and results in increased activity of AVPR1A protein] which results in increased abundance of Calcium] which results in increased activity of CHRM1 protein] which results in decreased susceptibility to Scopolamine (PMID 11553362)
- AVP protein results in increased abundance of Calcium (PMID 11356622, 21039959)
- AVP protein results in increased import of and results in increased abundance of Calcium (PMID 14711191)
- AVP protein results in increased uptake of Calcium (PMID 9446840)
- [AVP protein results in increased uptake of Calcium] which results in increased secretion of Calcium (PMID 9446840)
- Carvedilol inhibits the reaction [AVP protein results in increased import of and results in increased abundance of Calcium] (PMID 14711191)
- Chromium affects the reaction [[AVP protein results in increased uptake of Calcium] which results in increased secretion of Calcium] (PMID 9446840)
- Chromium affects the reaction [INS1 protein affects the reaction [[AVP protein results in increased uptake of Calcium] which results in increased secretion of Calcium]] (PMID 9446840)
- chromium tripicolinate affects the reaction [[AVP protein results in increased uptake of Calcium] which results in increased secretion of Calcium] (PMID 9446840)
- chromium tripicolinate affects the reaction [INS1 protein affects the reaction [[AVP protein results in increased uptake of Calcium] which results in increased secretion of Calcium]] (PMID 9446840)
- INS1 protein affects the reaction [[AVP protein results in increased uptake of Calcium] which results in increased secretion of Calcium] (PMID 9446840)
- INS1 protein affects the reaction [Chromium affects the reaction [[AVP protein results in increased uptake of Calcium] which results in increased secretion of Calcium]] (PMID 9446840)
- INS1 protein affects the reaction [chromium tripicolinate affects the reaction [[AVP protein results in increased uptake of Calcium] which results in increased secretion of Calcium]] (PMID 9446840)
- Nicardipine inhibits the reaction [AVP protein results in increased import of and results in increased abundance of Calcium] (PMID 14711191)
- Nifedipine inhibits the reaction [AVP protein results in increased import of and results in increased abundance of Calcium] (PMID 14711191)
- Carbachol promotes the reaction [[NC 1900 results in increased activity of AVPR1A protein] which results in increased abundance of Calcium] (PMID 12646291)
- [NC 1900 results in increased activity of AVPR1A protein] which results in increased abundance of Calcium (PMID 12646291)
- Nicardipine inhibits the reaction [Carbachol promotes the reaction [[NC 1900 results in increased activity of AVPR1A protein] which results in increased abundance of Calcium]] (PMID 12646291)
- Nicardipine inhibits the reaction [[NC 1900 results in increased activity of AVPR1A protein] which results in increased abundance of Calcium] (PMID 12646291)
- bradykinin, Lys-Leu(8)-desArg(9)- inhibits the reaction [[kallidin, des-Arg(10)- binds to and results in increased activity of BDKRB1 protein] which results in increased abundance of Calcium] (PMID 22554775)
- Indomethacin inhibits the reaction [[kallidin, des-Arg(10)- binds to and results in increased activity of BDKRB1 protein] which results in increased abundance of Calcium] (PMID 22554775)
- [kallidin, des-Arg(10)- binds to and results in increased activity of BDKRB1 protein] which results in increased abundance of Calcium (PMID 22554775)
- Allethrins inhibits the reaction [CACNA1A protein results in increased transport of Calcium] (PMID 14634047)
- CACNA1A protein results in increased transport of Calcium (PMID 14634047)
- CACNA1B protein alternative form results in decreased uptake of Calcium (PMID 22891239)
- CACNA1B protein results in increased transport of Calcium (PMID 18383452)
- decamethrin inhibits the reaction [CACNA1B protein results in increased transport of Calcium] (PMID 18383452)
- decamethrin promotes the reaction [CACNA1B gene mutant form results in increased transport of Calcium] (PMID 18383452)
- Allethrins inhibits the reaction [CACNA1C protein results in increased transport of Calcium] (PMID 14634047)
- CACNA1C protein results in increased transport of Calcium (PMID 14634047)
- [CACNA1D protein co-treated with CACNB3 protein] results in increased transport of Calcium (PMID 19796812)
- [CACNA1D protein results in increased uptake of Calcium] which affects the localization of SLC2A2 protein (PMID 17272349)
- [CACNA1D protein results in increased uptake of Calcium] which results in increased phosphorylation of MYL9 protein (PMID 17272349)
- CACNA2D1 protein promotes the reaction [[CACNA1D protein co-treated with CACNB3 protein] results in increased transport of Calcium] (PMID 19796812)
- Gabapentin affects the reaction [[CACNA1D protein co-treated with CACNB3 protein] results in increased transport of Calcium] (PMID 19796812)
- SLC5A1 protein affects the reaction [CACNA1D protein results in increased uptake of Calcium] (PMID 17272349)
- CACNA1E protein results in increased transport of Calcium (PMID 10627594, 12663092)
- Calcium inhibits the reaction [Methacholine Chloride affects the reaction [CACNA1E protein results in increased transport of Barium]] (PMID 12663092)
- Allethrins inhibits the reaction [CACNA1G protein results in increased transport of Calcium] (PMID 14634047)
- CACNA1G protein results in increased transport of Calcium (PMID 11073957, 14634047)
- CACNA1H protein results in increased transport of Calcium (PMID 11073957)
- CACNA1I protein results in increased transport of Calcium (PMID 11073957)
- CACNA2D1 protein results in increased transport of Calcium (PMID 15474003, 19796812)
- Botulinum Toxins, Type A inhibits the reaction [[Potassium co-treated with Calcium] results in increased secretion of CALCA protein] (PMID 17666428)
- botulinum toxin type D inhibits the reaction [[Capsaicin co-treated with Calcium] results in increased secretion of CALCA protein] (PMID 17666428)
- botulinum toxin type D inhibits the reaction [[Potassium co-treated with Calcium] results in increased secretion of CALCA protein] (PMID 17666428)
- Calcium affects the reaction [Capsaicin inhibits the reaction [Capsaicin results in increased secretion of CALCA protein]] (PMID 17590514)
- Calcium affects the reaction [Capsaicin inhibits the reaction [mustard oil results in increased secretion of CALCA protein]] (PMID 17590514)
- Calcium affects the reaction [mustard oil inhibits the reaction [Capsaicin results in increased secretion of CALCA protein]] (PMID 17590514)
- Calcium deficiency inhibits the reaction [safranal results in increased secretion of CALCA protein] (PMID 30636360)
- Calcium inhibits the reaction [MAP2K1 protein results in increased expression of CALCA mRNA] (PMID 12574409)
- [Capsaicin co-treated with Calcium] results in increased secretion of CALCA protein (PMID 17666428)
- [KNG1 protein alternative form co-treated with Calcium] results in increased secretion of CALCA protein (PMID 17666428)
- [Potassium co-treated with Calcium] results in increased secretion of CALCA protein (PMID 17666428)
- [Sumatriptan results in increased abundance of Calcium] inhibits the reaction [MAP2K1 protein results in increased expression of CALCA mRNA] (PMID 12574409)
- Calcium affects the reaction [CALM1 protein binds to and affects the activity of RYR1 protein] (PMID 15628869)
- Calcium affects the reaction [CALM1 protein modified form binds to and affects the activity of RYR1 protein] (PMID 15628869)
- Calcium binds to and affects the folding of CALM1 protein (PMID 17098364)
- [Calcium binds to CALM1 protein] promotes the reaction [NOS1 protein results in increased chemical synthesis of Nitric Oxide] (PMID 17098364)
- [Calcium binds to CALM1 protein] which binds to and affects the folding of and results in increased activity of NOS1 protein (PMID 17098364)
- calpain inhibitor III inhibits the reaction [Calcium results in increased activity of CAPN1 protein] (PMID 21985864)
- Calcium affects the reaction [sodium arsenite results in increased expression of CASP3 mRNA] (PMID 24184500)
- [Calcium co-treated with Zinc] affects the reaction [monoisoamyl-2,3-dimercaptosuccinate affects the reaction [sodium arsenite results in increased expression of CASP3 mRNA]] (PMID 24184500)
- [Calcium co-treated with Zinc] affects the reaction [sodium arsenite results in increased expression of CASP3 mRNA] (PMID 24184500)
- Calcium affects the reaction [sodium arsenite results in increased expression of CASP9 mRNA] (PMID 24184500)
- [Calcium co-treated with Zinc] affects the reaction [monoisoamyl-2,3-dimercaptosuccinate affects the reaction [sodium arsenite results in increased expression of CASP9 mRNA]] (PMID 24184500)
- [Aluminum binds to and results in increased activity of CASR protein] which results in increased abundance of Calcium (PMID 10231437)
- Calcium binds to and results in increased activity of CASR protein (PMID 10231437, 11071898)
- [Calcium binds to and results in increased activity of CASR protein] which results in increased abundance of Calcium (PMID 10231437)
- [Calcium binds to and results in increased activity of CASR protein] which results in increased abundance of Inositol Phosphates (PMID 10231437)
- [Gadolinium binds to and results in increased activity of CASR protein] which results in increased abundance of Calcium (PMID 10231437)
- Gadolinium inhibits the reaction [Calcium binds to and results in increased activity of CASR protein] (PMID 10231437)
- [Magnesium binds to and results in increased activity of CASR protein] which results in increased abundance of Calcium (PMID 10231437)
- [Neomycin binds to and results in increased activity of CASR protein] which results in increased abundance of Calcium (PMID 10231437)
- Calcium affects the reaction [sodium arsenite results in decreased activity of CAT protein] (PMID 24184500)
- [Calcium co-treated with Zinc] affects the reaction [monoisoamyl-2,3-dimercaptosuccinate affects the reaction [sodium arsenite results in decreased activity of CAT protein]] (PMID 24184500)
- [Calcium co-treated with Zinc] affects the reaction [sodium arsenite results in decreased activity of CAT protein] (PMID 24184500)
- [Zinc co-treated with Iron co-treated with Calcium] inhibits the reaction [lead acetate results in decreased expression of CAT protein] (PMID 22534743)
- [CHRNA4 protein co-treated with CHRNB2 protein] affects the reaction [Calcium results in increased susceptibility to Acetylcholine] (PMID 12754307)
- [CHRNA4 protein co-treated with CHRNB2 protein mutant form] inhibits the reaction [Calcium results in increased susceptibility to Acetylcholine] (PMID 12754307)
- [CHRNA4 protein mutant form co-treated with CHRNB2 protein] inhibits the reaction [Calcium results in increased susceptibility to Acetylcholine] (PMID 12754307)
- [Nicotine results in increased activity of CHRNA7 protein] which results in increased transport of Calcium (PMID 17709503)
- [3-(2-hydroxy-4-(1,1-dimethylheptyl)phenyl)-4-(3-hydroxypropyl)cyclohexanol binds to and results in increased activity of CNR1 protein] affects the reaction [Potassium Chloride results in increased transport of Calcium] (PMID 12421626)
- [3-(2-hydroxy-4-(1,1-dimethylheptyl)phenyl)-4-(3-hydroxypropyl)cyclohexanol binds to and results in increased activity of CNR1 protein] inhibits the reaction [Potassium results in increased transport of Calcium] (PMID 14973253)
- [(3R)-((2,3-dihydro-5-methyl-3-((4-morpholinyl)methyl)pyrrolo-(1,2,3-de)-1,4-benzoxazin-6-yl)(1-naphthalenyl))methanone binds to and results in increased activity of CNR1 protein] affects the reaction [Potassium Chloride results in increased transport of Calcium] (PMID 12421626)
- Calcium affects the reaction [Potassium Chloride results in decreased expression of CNR1 mRNA] (PMID 16412482)
- Calcium affects the reaction [Potassium Chloride results in decreased expression of CNR1 protein] (PMID 16412482)
- CNR1 protein affects the reaction [3-(2-hydroxy-4-(1,1-dimethylheptyl)phenyl)-4-(3-hydroxypropyl)cyclohexanol inhibits the reaction [Potassium Chloride results in increased transport of Calcium]] (PMID 12421626)
- CNR1 protein affects the reaction [(3R)-((2,3-dihydro-5-methyl-3-((4-morpholinyl)methyl)pyrrolo-(1,2,3-de)-1,4-benzoxazin-6-yl)(1-naphthalenyl))methanone inhibits the reaction [Potassium Chloride results in increased transport of Calcium]] (PMID 12421626)
- Pertussis Toxin inhibits the reaction [[3-(2-hydroxy-4-(1,1-dimethylheptyl)phenyl)-4-(3-hydroxypropyl)cyclohexanol binds to and results in increased activity of CNR1 protein] inhibits the reaction [Potassium results in increased transport of Calcium]] (PMID 14973253)
- Rimonabant inhibits the reaction [[3-(2-hydroxy-4-(1,1-dimethylheptyl)phenyl)-4-(3-hydroxypropyl)cyclohexanol binds to and results in increased activity of CNR1 protein] inhibits the reaction [Potassium Chloride results in increased transport of Calcium]] (PMID 12421626)
- Rimonabant inhibits the reaction [[(3R)-((2,3-dihydro-5-methyl-3-((4-morpholinyl)methyl)pyrrolo-(1,2,3-de)-1,4-benzoxazin-6-yl)(1-naphthalenyl))methanone binds to and results in increased activity of CNR1 protein] inhibits the reaction [Potassium Chloride results in increased transport of Calcium]] (PMID 12421626)
- [Zinc co-treated with Iron co-treated with Calcium] inhibits the reaction [lead acetate results in decreased expression of CP protein] (PMID 22534743)
- Calcium promotes the reaction [2,3,4,5-Tetrahydro-7,8-dihydroxy-1-phenyl-1H-3-benzazepine results in increased phosphorylation of CREB1 protein] (PMID 14622123)
- Calcium promotes the reaction [Dopamine results in increased phosphorylation of CREB1 protein] (PMID 14622123)
- [Estradiol results in increased import of Calcium] which results in increased activity of CREB1 protein (PMID 15802184)
- CXCL1 protein results in increased abundance of Calcium (PMID 9430702)
- epigallocatechin gallate inhibits the reaction [CXCL1 protein results in increased abundance of Calcium] (PMID 15237969)
- CXCL8 protein affects the abundance of Calcium (PMID 15476676)
- reparixin inhibits the reaction [CXCL8 protein results in increased uptake of Calcium] (PMID 15302676)
- caffeic acid phenethyl ester inhibits the reaction [Calcium results in increased secretion of CYCS protein] (PMID 15469948)
- [Calcium co-treated with Phosphates] affects the localization of CYCS protein (PMID 15985439)
- Cyclosporine inhibits the reaction [[Calcium co-treated with Phosphates] affects the localization of CYCS protein] (PMID 15985439)
- Nicotine inhibits the reaction [[Calcium co-treated with Phosphates] affects the localization of CYCS protein] (PMID 15985439)
- xestospongin C inhibits the reaction [Calcium results in decreased secretion of CYCS protein] (PMID 15345483)
- Calcium deficiency inhibits the reaction [Tetrachlorodibenzodioxin results in increased expression of CYP1A1 protein] (PMID 23298284)
- [Calcium co-treated with Calcitriol] affects the expression of CYP24A1 mRNA (PMID 15913539)
- [2,3,4,5-Tetrahydro-7,8-dihydroxy-1-phenyl-1H-3-benzazepine results in increased activity of DRD1 protein] which results in increased abundance of Calcium (PMID 14622123)
- [DRD2 protein affects the abundance of Calcium] which results in decreased transport of Barium (PMID 11124974)
- Calcium affects the reaction [Potassium Chloride results in increased expression of DUSP1 mRNA] (PMID 11577072)
- Carvedilol inhibits the reaction [EDN1 protein results in increased import of and results in increased abundance of Calcium] (PMID 14711191)
- EDN1 protein affects the abundance of and affects the localization of Calcium (PMID 12821678)
- EDN1 protein affects the localization of Calcium (PMID 12628492)
- EDN1 protein results in increased abundance of Calcium (PMID 1443220)
- EDN1 protein results in increased import of and results in increased abundance of Calcium (PMID 14711191)
- Glucose affects the reaction [EDN1 protein affects the abundance of and affects the localization of Calcium] (PMID 12821678)
- Heparin inhibits the reaction [EDN1 protein results in increased abundance of Calcium] (PMID 1443220)
- BQ 788 inhibits the reaction [EDN3 protein inhibits the reaction [PLA2G2A protein affects the uptake of Calcium]] (PMID 15695168)
- EDN3 protein inhibits the reaction [PLA2G2A protein affects the uptake of Calcium] (PMID 15695168)
- [Calcium co-treated with Calcitriol] affects the expression of EEF2 mRNA (PMID 15913539)
- [Calcium co-treated with Calcitriol] affects the expression of EGF mRNA (PMID 15913539)
- Calcium affects the phosphorylation of and affects the expression of EGFR protein (PMID 8393775)
- [Calcium co-treated with Calcitriol] affects the expression of EIF4A2 mRNA (PMID 15913539)
- [Calcium co-treated with Calcitriol] affects the expression of FGFR1 mRNA (PMID 15913539)
- Calcium affects the reaction [Pyruvic Acid results in increased secretion of GCG protein] (PMID 15919803)
- [Calcium co-treated with Calcitriol] affects the expression of GCLC mRNA (PMID 15913539)
- Calcium affects the reaction [diphenylditelluride results in increased phosphorylation of GFAP protein] (PMID 21879721)
- Calcium deficiency inhibits the reaction [Ethanol results in increased expression of GFAP protein] (PMID 17888892)
- [Calcium co-treated with Calcitriol] affects the expression of GHR mRNA (PMID 15913539)
- GLRX3 protein affects the susceptibility to Calcium (PMID 16809552)
- Calcium deficiency inhibits the reaction [Excitatory Amino Acid Agonists results in decreased phosphorylation of GRIA1 protein] (PMID 28404816)
- Calcium promotes the reaction [PICK1 protein binds to GRIA2 protein] (PMID 28404816)
- 1-(2-(3-(4-methoxyphenyl)propoxy)-4-methoxyphenylethyl)-1H-imidazole inhibits the reaction [[3,5-dihydroxyphenylglycine results in increased activity of GRM1 protein] which results in increased abundance of Calcium] (PMID 14622174)
- 2-aminoethoxydiphenyl borate inhibits the reaction [[3,5-dihydroxyphenylglycine results in increased activity of GRM1 protein] which results in increased abundance of Calcium] (PMID 14622174)
- [3,5-dihydroxyphenylglycine results in increased activity of GRM1 protein] which results in increased abundance of Calcium (PMID 14622174)
- Flufenamic Acid inhibits the reaction [[3,5-dihydroxyphenylglycine results in increased activity of GRM1 protein] which results in increased abundance of Calcium] (PMID 14622174)
- GRM1 protein promotes the reaction [Propionates results in increased transport of Calcium] (PMID 24582715)
- Ruthenium Red inhibits the reaction [[3,5-dihydroxyphenylglycine results in increased activity of GRM1 protein] which results in increased abundance of Calcium] (PMID 14622174)
- Calcium affects the reaction [sodium arsenite results in decreased activity of GSR protein] (PMID 24184500)
- [Calcium co-treated with Zinc] affects the reaction [monoisoamyl-2,3-dimercaptosuccinate affects the reaction [sodium arsenite results in decreased activity of GSR protein]] (PMID 24184500)
- [Calcium co-treated with Zinc] affects the reaction [sodium arsenite results in decreased activity of GSR protein] (PMID 24184500)
- [Carmustine results in decreased activity of GSR protein] which results in increased uptake of Calcium (PMID 15321730)
- HGF protein results in increased abundance of Calcium (PMID 10963052)
- Calcium deficiency promotes the reaction [HNRNPD protein binds to PTH 3' UTR] (PMID 18583400)
- HOMER1 protein alternative form inhibits the reaction [Caffeine promotes the reaction [RYR2 protein results in increased secretion of Calcium]] (PMID 12887973)
- HOMER1 protein alternative form inhibits the reaction [Cyclic ADP-Ribose promotes the reaction [RYR2 protein results in increased secretion of Calcium]] (PMID 12887973)
- [Calcium co-treated with Calcitriol] affects the expression of HSD17B12 mRNA (PMID 15913539)
- HSPA9 protein results in increased abundance of Calcium (PMID 34308505)
- HTR2A protein promotes the reaction [[Freund's Adjuvant results in increased activity of TRPV1 protein] which results in increased transport of Calcium] (PMID 16901936)
- HTR7 protein promotes the reaction [[Freund's Adjuvant results in increased activity of TRPV1 protein] which results in increased transport of Calcium] (PMID 16901936)
- Calcium deficiency inhibits the reaction [[Glucose co-treated with INS1 protein] results in increased secretion of LEP protein] (PMID 10780946)
